Ortholog: MFS transporter, DHA1 family, solute carrier family 67, member 1
KEGG ortholog K08214
Symbol: SLC67A1, SLC22A18

[Genes in model organisms]
  Homo sapiens (human): SLC67A1
  Caenorhabditis elegans (nematode): C53B4.3
  Rattus norvegicus (rat): Slc22a18
